MNXR199038: reaction in the MetaNetX namespace

Reaction: adenosylcob(III)alamin (MNXM1104551) + H2O (WATER) = adenosylcob(III)inamide phosphate (MNXM1104880) + H(+) (MNXM1) + alpha-ribazole (MNXM729592)
Mass and charge balanced.
Compounds:
- adenosylcob(III)alamin (MNXM1104551; chebi:18408), C72H100CoN18O17P, charge 0, SMILES CC1=CC2=C(C=C1C)[N+]1=CN2[C@H]2O[C@H](CO)[C@@H](OP(=O)([O-])O[C@H](C)CNC(=O)CC[C@@]3(C)C4=C(C)C5=[N+]6C(=CC7=[N+]8C(=C(C)C9=[N+]%10[C@@](C)([C@@H]([C@@H]3CC(N)=O)N4[Co-3]168%10C[C@H]1O[C@@H](N3C=NC4=C3N=CN=C4N)[C@H](O)[C@@H]1O)[C@@](C)(CC(N)=O)[C@@H]9CCC(N)=O)[C@@](C)(CC(N)=O)[C@@H]7CCC(N)=O)C(C)(C)[C@@H]5CCC(N)=O)[C@H]2O
- H2O (WATER; mnx:WATER), H2O, charge 0, SMILES [H]O[H]
- adenosylcob(III)inamide phosphate (MNXM1104880; chebi:58502), C58H83CoN16O14P, charge -1, SMILES CC1=C2N3[C@H]([C@H](CC(N)=O)[C@@]2(C)CCC(=O)NC[C@@H](C)OP(=O)([O-])[O-])[C@]2(C)[N+]4=C(C(C)=C5[N+]6=C(C=C7[N+](=C1[C@@H](CCC(N)=O)C7(C)C)[Co-2]364C[C@H]1O[C@@H](N3C=NC4=C3N=CN=C4N)[C@H](O)[C@@H]1O)[C@@H](CCC(N)=O)[C@]5(C)CC(N)=O)[C@@H](CCC(N)=O)[C@]2(C)CC(N)=O
- H(+) (MNXM1; mnx:PROTON), H, charge 1, SMILES [H+]
- alpha-ribazole (MNXM729592; chebi:10329), C14H18N2O4, charge 0, SMILES CC1=C(C)C=C2C(=C1)N=CN2[C@H]1O[C@H](CO)[C@@H](O)[C@H]1O
EC numbers: 3.1.3.M12

The same reaction in each source database:
- KEGG R12857: Cobamide coenzyme + H2O <=> Adenosyl cobinamide phosphate + alpha-Ribazole
- MetaCyc RXN-22471: adenosylcobalamin + H2O => adenosyl-cobinamide phosphate + alpha-ribazole + H+
